Regulon: IolR regulon
Species: Loktanella vestfoldensis SKA53
Database: RegPrecise 3
Biological process: Inositol utilization
Regulator family: LacI
Regulator locus tag: SKA53_08821
Regulog: IolR - Rhodobacterales
Regulator type: Transcription factor
Regulation mode: repressor
Size: 13 genes in 4 operons
Method: comparative genomics reconstruction; positions are relative to the first gene's start codon

Regulated operons:
Operon SKA53_08806-iolE-SKA53_08816
  Site: TTTTGCAACCGGTTGCAACC at -46 (score 6.9)
  SKA53_08806: oxidoreductase
  iolE (SKA53_08811): myo-inositol catabolism protein
  SKA53_08816: oxidoreductase
Operon iolD-iolC-iolB-iolJ-iolG
  Site: GGTTGCAACCGGTTGCAAAA at -84 (score 6.9)
  iolD (SKA53_08801): 3D-(3,5/4)-trihydroxycyclohexane-1,2-dione hydrolase
  iolC (SKA53_08796): 5-keto-2-deoxygluconokinase (EC 2.7.1.92)
  iolB (SKA53_08791): 5-deoxy-glucuronate isomerase (EC 5.3.1.-)
  iolJ (SKA53_08786): 5-keto-2-deoxy-D-gluconate-6 phosphate aldolase (EC 4.1.2.29)
  iolG (SKA53_08781): Myo-inositol 2-dehydrogenase EC=1.1.1.18
Operon iolR
  Site: AATTGCAACCGGTTGCAAAA at -95 (score 6.7)
  iolR (SKA53_08821): Transcriptional regulator of inositol utilization, LacI famil
Operon iolK-iolL-iolM-iolB
  Site: TTTTGCAACCGGTTGCAATT at -111 (score 6.7)
  iolK (SKA53_08826): Sugar ABC transporter, substrate-binding protein
  iolL (SKA53_08831): Sugar ABC transporter, inner membrane protein
  iolM (SKA53_08836): Sugar ABC transporter, ATP-binding protein
  iolB (SKA53_08841): 5-deoxy-glucuronate isomerase (EC 5.3.1.-)
